Pathway figure: Molecular Mechanisms of Disease-Associated Proteins from A
Paper: Insights into the Functions, Characteristics, and Mechanisms of Disease-Related Proteins from Akkermansia muciniphila: A Review. Yanping Han, et al. Microorganisms. 2026 Apr;14(4). PMC13119276, F2
Automatic matches of the figure's words to Homo sapiens gene names (unchecked): ICAM2, FFAR2, NLRP3, MUC2, MYD88, CDH1, CTNNB1

Caption: Schematic diagram of Molecular Mechanisms of Disease-Associated Proteins from A. muciniphila (A) Signaling cascades in intestinal L cells and downstream systemic metabolic effects. GLP-1 secretory pathways: (1) P9 binds to ICAM-2 and synergizes with IL-6 from immune cells to activate the PLC-Ca2+-CREM axis, promoting GLP-1 release; (2) P5 activates FFAR-2 (a G protein-coupled receptor, GPCR) to induce GLP-1 synthesis; (3) Amuc_1100 engages TLR2 to augment GLP-1 secretion. Systemic physiological effects of GLP-1: Circulating GLP-1 exerts pleiotropic metabolic effects, including inducing satiety in the brain, improving insulin resistance and glucose intolerance in the pancreas, and promoting thermogenesis and energy expenditure in brown adipose tissue (BAT). Inflammatory suppression pathway: Amuc_1100 alleviates HFD-induced NAFLD by downregulating nucleotide-binding oligomerization NLRP3, TLR4, NF-κB, and pro-inflammatory cytokines (TNF-α, IL-6). (B) In adipocytes, Amuc_1100 activates the TLR2–MyD88–PI3K/Akt–AC3 cascade, elevating cAMP to activate PKA, which phosphorylates HSL (Ser 660) to drive lipolysis. (C) Amuc_1434 downregulates Muc2 expression in CRC cells to inhibit cancer cell adhesion, upregulates p53 and activates the TRAIL-mediated apoptotic pathway, thereby suppressing tumor proliferation, promoting cancer cell apoptosis, and ultimately blocking CRC progression. (D) Amuc_1409 binds to E-cadherin on intestinal epithelial cells, induces dissociation of the E-cadherin/β-catenin complex, activates the Wnt/β-catenin signaling pathway, and promotes intestinal stem cell (ISC) proliferation and gut epithelial regeneration. (E) Amuc_2109 reshapes the intestinal flora, downregulates pro-inflammatory factors (TNF-α, IL-6) and NLRP3 inflammasome expression, upregulates tight junction proteins, enhances intestinal barrier function, and maintains intestinal flora homeostasis. Arrows indicate upregulation (↑) or downregulation (↓) of gene/protein expression or biological activity
